ZBED2: pathway-derived functional interactions
Reactome functional interaction network. Organism: Homo sapiens.

- ZBED2 is acted on by [expression control] EP300.